Pathway: phosphatidylethanolamine biosynthesis
Organism: Yersinia pestis (strain Pestoides F)

Class: Phospholipid metabolism

Sub-pathway: phosphatidylethanolamine from CDP-diacylglycerol
Step 2 of 2: Phosphatidylserine decarboxylase proenzyme, gene psd (YPDSF_3611), UniProt A4TRP9, EC 4.1.1.65
  a 1,2-diacyl-sn-glycero-3-phospho-L-serine + H(+) = a 1,2-diacyl-sn-glycero-3-phosphoethanolamine + CO2 [RHEA:20828]
  Cofactors: pyruvate
  Location: Cell membrane; Peripheral membrane protein
  Evidence for the pathway: by sequence model
